A human disease entry

Pathogens:
- Nocardia farcinica
- Nocardia brasiliensis
- Nocardia asteroides sensu stricto
- Nocardia nova
- Nocardia cyriacigeorgica

Drugs:
- Sulfadiazine

Name of this disease: Nocardiosis
KEGG disease H00345
Category: Bacterial infectious disease

Nocardiosis is an uncommon gram-positive bacterial infection that affects mainly patients with deficient cell-mediated immunity. It has been reported worldwide in all ages and ethnic groups. Pulmonary disease is the most common clinical presentation especially in immunocompromised patients. Nocardiosis also occurs in disseminated form, affecting lungs, central nervous system, skin, and the soft tissues.

Classification:
- Human diseases in ICD-11 classification > 01 Certain infectious or parasitic diseases > Other bacterial diseases > 1C1B  Nocardiosis
- Genome-based classification of infectious diseases > Bacterial infections > Infections caused by actinobacteria

Cross-references:
- ICD-11: 1C1B
- MeSH: D009617
- MedlinePlus: 000679

References:
- Ambrosioni J et al. Nocardiosis: updated clinical review and experience at a tertiary center. Infection 38:89-97 (2010) PMID:20306281 [description, env_factor, drug]
- Sullivan DC and Chapman SW. Bacteria that masquerade as fungi: actinomycosis/nocardia. Proc Am Thorac Soc 7:216-21 (2010) PMID:20463251 [decription, env_factor, drug]
- Brown-Elliott BA et al. Clinical and laboratory features of the Nocardia spp. based on current molecular taxonomy. Clin Microbiol Rev 19:259-82 (2006) doi:10.1128/CMR.19.2.259-282.2006
- Martinez R et al. Pulmonary nocardiosis: risk factors, clinical features, diagnosis and prognosis. Curr Opin Pulm Med 14:219-27 (2008) PMID:18427245 [description, env_factor]
- Lalitha P. Nocardia keratitis. Curr Opin Ophthalmol 20:318-23 (2009) doi:10.1097/ICU.0b013e32832c3bcc
